trans,octacis-decaprenylphospho-beta-D-ribofuranose:FAD 2-oxidoreductase
KEGG reaction R10112

Equation:
trans,octacis-Decaprenylphospho-beta-D-ribofuranose + FAD <=> trans,octacis-Decaprenylphospho-beta-D-erythro-pentofuranosid-2-ulose + FADH2

Compounds:
- FAD (C00016, C27H33N9O15P2)
- FADH2 (C01352, C27H35N9O15P2)
- trans,octacis-Decaprenylphospho-beta-D-ribofuranose (C20368, C55H91O8P)
- trans,octacis-Decaprenylphospho-beta-D-erythro-pentofuranosid-2-ulose (C20369, C55H89O8P)

Substrate-product pairs:
- FAD / FADH2 (RC00126)
- trans,octacis-Decaprenylphospho-beta-D-ribofuranose / trans,octacis-Decaprenylphospho-beta-D-erythro-pentofuranosid-2-ulose (RC00182)

Enzymes:
- decaprenylphospho-beta-D-ribofuranose 2-dehydrogenase (EC 1.1.98.3)

Cross-references:
- RHEA: 33902
